Pyruvate Metabolism, Citrate Cycle (TCA) in Methanothermobacter marburgensis str. Marburg
Subsystem of Casini2022 - Methanothermobacter marburgensis Marburg (BioModels MODEL2211290003), a genome-scale metabolic model of Methanothermobacter marburgensis str. Marburg. It holds 2 reactions and 3 genes.

- ATP + Pyruvate + water → AMP + Phosphate + Phosphoenolpyruvate, PEP + 3 Intracellular proton, H+_c in the cytosol. Phosphoenolpyruvate synthase (EC 2.7.9.2), encoded by ISG34_04220 or ISG34_07410.
- carbon dioxide + Phosphoenolpyruvate, PEP + water ⇌ Oxaloacetate + Phosphate + Intracellular proton, H+_c in the cytosol. PEPC:Phosphoenolpyruvate carboxylase (EC 4.1.1.31), encoded by ISG34_06550.

Genes: ISG34_04220, ISG34_07410, ISG34_06550